Organism: Homo sapiens

Steps:

(1) POR reduces CYP450:Fe3+ to CYP450:Fe2+
NADPH-cytochrome P450 reductase (POR) was first identified as an endoplasmic reticulum component, closely associated with cytochrome P450 and required for the function of the latter (Lu et al. 1969). Like cytochrome-b5 and NADH-b5 reductase, it plays important roles in cytochrome P450-mediated reactions including those of drug metabolism (Gan et al. 2009; Shephard et al. 1992). POR can transfer electrons to many naturally occurring electron acceptors, including cytochrome P450 enzymes where it transfers the electrons from NADPH into the P450 catalytic cycle (Elmore & Porter 2002), returning CYP450-bound heme to its Fe2+ state at the end of the P450 catalytic cycle (Guengerich 2019; Pandey & Fluck 2013).
NADPH [cytosol] + 2 CYP450:Fe3+ [endoplasmic reticulum membrane] → 2 CYP450:Fe2+ [endoplasmic reticulum membrane] + H+ [cytosol] + NADP+ [cytosol]
Catalyst: POR [endoplasmic reticulum membrane], NADPH-hemoprotein reductase activity (EC 1.6.2.4)
Where:
  CYP450:Fe3+ = complex of CYP4, ferriheme
  ferriheme = ferriheme b(1-)
  CYP450:Fe2+ = complex of CYP4, heme
  heme = ferroheme b(2-)
Evidence (PubMed): 18838505, 4389465, 23353702, 12381719, 1550342, 31105987
Follows, from another pathway: CYP51A1 14-demethylates 24,25-dhLAN to 4,4-diMeCholesta-8,14-dien-3-ol; MSMO1 oxidizes 4,4-diMe-5-cholest-8-en-3-ol to 4a-carboxy-4b-me-5a-cholest-8-en-3b-ol; MSMO1 oxidizes 4a-me-5a-cholest-8-en-3b-ol to 4a-carboxy-5a-cholest-8-ene-3b-ol; SC5D desaturates LTHSOL to 7-dehydroCHOL
Leads on, in another pathway, to: CYP51A1 14-demethylates 24,25-dhLAN to 4,4-diMeCholesta-8,14-dien-3-ol; MSMO1 oxidizes 4a-me-5a-cholest-8-en-3b-ol to 4a-carboxy-5a-cholest-8-ene-3b-ol; SC5D desaturates LTHSOL to 7-dehydroCHOL; MSMO1 oxidizes 4,4-diMe-5-cholest-8-en-3-ol to 4a-carboxy-4b-me-5a-cholest-8-en-3b-ol

Members (sub-pathways included) (66): ADH7, AHR, AHRR, ARNT, ARNT2, CYP11A1, CYP11B1, CYP11B2, CYP19A1, CYP1A1, CYP1A2, CYP1B1, CYP21A2, CYP24A1, CYP26A1, CYP26B1, CYP26C1, CYP27A1, CYP27B1, CYP2A13, CYP2A6, CYP2A7, CYP2B6, CYP2C18, CYP2C19, CYP2C8, CYP2C9, CYP2D6, CYP2E1, CYP2F1, CYP2J2, CYP2R1, CYP2S1, CYP2U1, CYP2W1, CYP39A1, CYP3A4, CYP3A43, CYP3A5, CYP3A7, CYP46A1, CYP4A11, CYP4A22, CYP4B1, CYP4F11, CYP4F12, CYP4F2, CYP4F22, CYP4F3, CYP4F8, CYP4V2, CYP51A1, CYP7A1, CYP7B1, CYP8B1, FDX1, FDX2, FDXR, NCOA1, NCOA2, NR1H4, POMC, POR, PTGIS, RXRA, TBXAS1

Name of the pathway: Cytochrome P450 - arranged by substrate type
Reactome R-HSA-211897

Parent pathway: Phase I - Functionalization of compounds
Sub-pathways:
- Fatty acids
- Vitamins
- Xenobiotics
- Eicosanoids
- Miscellaneous substrates
- Endogenous sterols

The P450 isozyme system is the major phase 1 biotransforming system in man, accounting for more than 90% of drug biotransformations. This system has huge catalytic versatility and a broad substrate specificity, acting upon xenobiotica and endogenous compounds. It is also called the mixed-function oxidase system, the P450 monooxygenases and the heme-thiolate protein system. All P450 enzymes are a group of heme-containing isozymes which are located on the membrane of the smooth endoplasmic reticulum. They can be found in all tissues of the human body but are most concentrated in the liver. The name "cytochrome P450" (CYP) is derived from the spectral absorbance maximum at 450nm when carbon monoxide binds to CYP in its reduced (ferrous, Fe2+) state. The basic reaction catalyzed by CYP is mono-oxygenation, that is the transfer of one oxygen atom from molecular oxygen to a substrate. The other oxygen atom is reduced to water during the reaction with the equivalents coming from the cofactor NADPH. The basic reaction is;

 RH (substrate) + O2 + NADPH + H+ = ROH (product) + H2O + NADP+
The end results of this reaction can be (N-)hydroxylation, epoxidation, heteroatom (N-, S-) oxygenation, heteroatom (N-, S-, O-) dealkylation, ester cleavage, isomerization, dehydrogenation, replacement by oxygen or even reduction under anaerobic conditions.
The metabolites produced from these reactions can either be mere intermediates which have relatively little reactivity towards cellular sysytems and are readily conjugated, or, they can be disruptive to cellular systems. Indeed, inert compounds need to be prepared for conjugation and thus the formation of potentially reactive metabolites is in most cases unavoidable.
There are 57 human CYPs (in 18 families and 42 subfamilies), mostly concentrated in the endoplasmic reticulum of liver cells although many tissues have them to some extent (Nelson DR et al, 2004). CYPs are grouped into 14 families according to their sequence similarity. Generally, enzymes in the same family share 40% sequence similarity and 55% within a subfamily. Nomenclature of P450s is as follows. CYP (to represent cytochrome P450 superfamily), followed by an arabic number for the family, a capital letter for the subfamily and finally a second arabic number to denote the isoenzyme. An example is CYP1A1 which is the first enzyme in subfamily A of cytochrome P450 family 1.
The majority of the enzymes are present in the CYP1-4 families. CYP1-3 are primarily concerned with xenobiotic biotransformation whereas the other CYPs deal primarily with endogenous compounds. The CYP section is structured by the typical substrate they act upon. Of the 57 human CYPs, 7 encode mitochondrial enzymes, all involved in sterol biosynthesis. Of the remaining 50 microsomal enzymes, 20 act upon endogenous compounds, 15 on xenobiotics and 15 are the so-called "orphan enzymes" with no substrate identified.
The P450 catalytic cycle (picture) shows the steps involved when a substrate binds to the enzyme.
(1) The normal state of a P450 with the iron in its ferric [Fe3+] state.
(2) The substrate binds to the enzyme.
(3) The enzyme is reduced to the ferrous [Fe2+] state by the addition of an electron from NADPH cytochrome P450 reductase. The bound substrate facilitates this process.
(4,5) Molecular oxygen binds and forms an Fe2+OOH complex with the addition of a proton and a second donation of an electron from either NADPH cytochrome P450 reductase or cytochrome b5. A second proton cleaves the Fe2+OOH complex to form water.
(6) An unstable [FeO]3+ complex donates its oxygen to the substrate (7). The oxidised substrate is released and the enzyme returns to its initial state (1).
Evidence (PubMed): 15128046, 16584116, 12369887, 15102545